gga-miR-375
Gallus gallus, miRTarBase

Content: experimentally tested microRNA to target interactions; genes are those of the organism named

Repressed targets with strong evidence (1):
- YAP1 (Yes associated protein 1): Luciferase reporter assay, Microarray, qRT-PCR, Western blot; PMID 24694742
